Integrins in angiogenesis
Signed pathway graph from NCI-PID. Organism: Homo sapiens.
Genes (36): ADGRA2, AKT1, ANGPTL3, BCAR1, CASP8, CBL, CD47, CDKN1B, COL4A3, CSF1, CSF1R, EDIL3, F11R, FGF2, HSP90AA1, IGF1, ILK, IRS1, PAK1, PIK3C2A, PTK2, PTK2B, PTPN11, PXN, RAC1, RHOA, ROCK1, RPS6KB1, SDC1, SPP1, TGFBR2, TLN1, VAV3, VCL, VEGFA, VTN

VTN activates or gives rise to (+) ILK; CDKN1B; PIK3C2A
FGF2 activates or gives rise to (+) ERK1-2-active
VCL promotes (+) cell migration (process)
ERK1-2 activates or gives rise to (+) ERK1-2-active
RAC1/GDP activates or gives rise to (+) PAK1
VEGFR2 homodimer/VEGFA homodimer/Src activates or gives rise to (+) FAK
alphaV/beta3 Integrin is a complex of FGF2, alphav/beta3 Integrin/JAM-A
alphaV/beta3 Integrin activates or gives rise to (+) PIK3C2A; ERK1-2-active; ILK; CDKN1B
alphav/beta3 Integrin/Lactadherin is a complex of Lactadherin, alphaV/beta3 Integrin
alphav/beta3 Integrin/Lactadherin promotes (+) cell adhesion (process)
CDKN1B promotes (+) cell adhesion (process)
VEGF/Rho/ROCK/alphav/beta3 Integrin is a complex of VTN, alphaV/beta3 Integrin, ROCK1, RHOA, HSP90AA1, VEGFR2 homodimer/VEGFA homodimer
VEGF/Rho/ROCK/alphav/beta3 Integrin activates or gives rise to (+) FAK
alphav/beta3 Integrin/Caspase 8 is a complex of Collagen, CASP8, alphaV/beta3 Integrin
alphav/beta3 Integrin/Caspase 8 promotes (+) apoptosis (process)
alphav/beta3 Integrin/CD47 is a complex of CD47, alphaV/beta3 Integrin
alphav/beta3 Integrin/CD47 promotes (+) cell adhesion (process)
alphav/beta3 Integrin/Talin is a complex of PI-4-5-P2, TLN1, alphaV/beta3 Integrin
alphav/beta3 Integrin/ANGPTL3 is a complex of ANGPTL3, alphaV/beta3 Integrin
alphav/beta3 Integrin/ANGPTL3 promotes (+) cell adhesion (process)
alphav/beta3 Integrin/Syndecan-1 is a complex of SDC1, alphaV/beta3 Integrin
alphav/beta3 Integrin/Syndecan-1 promotes (+) cell migration (process)
alphav/beta3 Integrin/Del1 is a complex of EDIL3, alphaV/beta3 Integrin
alphav/beta3 Integrin/Del1 activates or gives rise to (+) FAK
VEGFR2 homodimer/VEGFA homodimer/alphav/beta3 Integrin is a complex of alphaV/beta3 Integrin, VEGFR2 homodimer/VEGFA homodimer
VEGFR2 homodimer/VEGFA homodimer/alphav/beta3 Integrin activates or gives rise to (+) PTK2B
PTK2B activates or gives rise to (+) FAK
PI4 Kinase/Pyk2 is a complex of alphaV/beta3 Integrin, VTN, PI4 Kinase, PTK2B
alphav/beta3 Integrin/Pyk2 is a complex of PTK2B, alphaV/beta3 Integrin
alphaV/beta3 Integrin/Osteopontin is a complex of SPP1, alphaV/beta3 Integrin
alphav/beta3 Integrin/c-FMS/Cbl/Cas is a complex of CSF1, p130Cas, CBL, CSF1R, alphaV/beta3 Integrin
alphav/beta3 Integrin/c-FMS/Cbl/Cas activates or gives rise to (+) VAV3
VAV3 activates or gives rise to (+) PAK1
alphav/beta3 Integrin/TGFBR2 is a complex of TGFBR2, alphaV/beta3 Integrin
alphav/beta3 Integrin/TGFBR2 promotes (+) cell proliferation (process)
alphav/beta3 Integrin/ppsTEM5 is a complex of GPR124, alphaV/beta3 Integrin
alphav/beta3 Integrin/ppsTEM5 promotes (+) regulation of cell-matrix adhesion (process)
ILK activates or gives rise to (+) AKT1
AKT1 promotes (+) cell adhesion (process)
alphav/beta3 Integrin/Tumstatin is a complex of COL4A3, alphaV/beta3 Integrin
alphav/beta3 Integrin/Tumstatin activates or gives rise to (+) FAK
IGF-1R heterotetramer/IGF1/IRS1 is a complex of Fibronectin, alphaV/beta3 Integrin, IGF1, IGF-1R heterotetramer, IRS1
IGF-1R heterotetramer/IGF1/IRS1 activates or gives rise to (+) ERK1-2-active; RPS6KB1
IGF-1R heterotetramer/IGF1/IRS1/Shp2 is a complex of SHP2, IGF-1R heterotetramer/IGF1/IRS1
alphav/beta3 Integrin/JAM-A is a complex of VTN, alphaV/beta3 Integrin, F11R
alphav/beta3 Integrin/JAM-A activates or gives rise to (+) ERK1-2-active; PI3K; FAK
FAK/Paxillin is a complex of PXN, FAK
FAK/Paxillin promotes (+) cell migration (process)
FAK/Vinculin is a complex of VCL, FAK
FAK/Vinculin promotes (+) cell migration (process)
F11R is released or formed from alphav/beta3 Integrin/JAM-A
F11R activates or gives rise to (+) ERK1-2-active
ERK1-2-active promotes (+) angiogenesis (process)